A KEGG ortholog group

[Pathways]
  Nucleotide excision repair (map03420)
  Protein processing in endoplasmic reticulum (map04141)

[Functional classification]
  KEGG Orthology (KO) > Brite Hierarchies > Protein families: genetic information processing > Proteasome
  KEGG Orthology (KO) > Brite Hierarchies > Protein families: genetic information processing > DNA repair and recombination proteins
  Proteasome > Eukaryotic proteasome > Proteasome interacting proteins (PIPs) > UBL-UBA shuttle proteins
  DNA repair and recombination proteins > Eukaryotic type > SSBR (single strand breaks repair) > NER (nucleotide excision repair) > GGR (global genome repair) factors > XPC-HR23B-CETN2 complex

This ortholog is UV excision repair protein RAD23.
KEGG ortholog K10839
Symbol: RAD23, HR23

[Genes in model organisms]
  Homo sapiens (human): RAD23A, RAD23B
  Mus musculus (house mouse): Rad23a, Rad23b
  Drosophila melanogaster (fruit fly): CG10694, Rad23
  Caenorhabditis elegans (nematode): rad-23
  Saccharomyces cerevisiae (budding yeast): RAD23
  Arabidopsis thaliana (thale cress): RAD23A, RAD23B, RAD23C, AT5G16090, RAD23D
  Rattus norvegicus (rat): Rad23b, Rad23a
  Danio rerio (zebrafish): rad23b, rad23aa, rad23ab
  Schizosaccharomyces pombe (fission yeast): rhp23
  Oryza sativa japonica (Japanese rice): 4328500, 4340699, 4345632, OsJ_29306

[References]
  Chen L and Madura K. Evidence for distinct functions for human DNA repair factors hHR23A and hHR23B. FEBS Lett 580:3401-8 (2006) doi:10.1016/j.febslet.2006.05.012
  Dantuma NP et al. The ubiquitin receptor Rad23: at the crossroads of nucleotide excision repair and proteasomal degradation. DNA Repair (Amst) 8:449-60 (2009) doi:10.1016/j.dnarep.2009.01.005
  Ng JM et al. A novel regulation mechanism of DNA repair by damage-induced and RAD23-dependent stabilization of xeroderma pigmentosum group C protein. Genes Dev 17:1630-45 (2003) doi:10.1101/gad.260003
